methyl 5-((tert-butylcarbamothioylhydrazinylidene)methyl)-1-(2,4-difluorophenyl)pyrazole-4-carboxylate
Homo sapiens, Comparative Toxicogenomics Database, MeSH C577639

Interactions in context:
- methyl 5-((tert-butylcarbamothioylhydrazinylidene)methyl)-1-(2,4-difluorophenyl)pyrazole-4-carboxylate inhibits the reaction [Cromolyn Sodium affects the localization of GPR35 protein] (PMID 22967846)
- methyl 5-((tert-butylcarbamothioylhydrazinylidene)methyl)-1-(2,4-difluorophenyl)pyrazole-4-carboxylate inhibits the reaction [Cromolyn Sodium binds to and results in increased activity of GPR35 protein] (PMID 22967846)
- methyl 5-((tert-butylcarbamothioylhydrazinylidene)methyl)-1-(2,4-difluorophenyl)pyrazole-4-carboxylate inhibits the reaction [pamoic acid affects the localization of GPR35 protein] (PMID 22967846)
- methyl 5-((tert-butylcarbamothioylhydrazinylidene)methyl)-1-(2,4-difluorophenyl)pyrazole-4-carboxylate inhibits the reaction [pamoic acid binds to and results in increased activity of GPR35 protein] (PMID 22967846)
- methyl 5-((tert-butylcarbamothioylhydrazinylidene)methyl)-1-(2,4-difluorophenyl)pyrazole-4-carboxylate inhibits the reaction [zaprinast affects the localization of GPR35 protein] (PMID 22967846)
- methyl 5-((tert-butylcarbamothioylhydrazinylidene)methyl)-1-(2,4-difluorophenyl)pyrazole-4-carboxylate inhibits the reaction [zaprinast binds to and results in increased activity of GPR35 protein] (PMID 22967846)
